Organism: Bacillus thuringiensis (strain Al Hakam)

Member: Cyclic pyranopterin monophosphate synthase, gene moaC (BALH_4296), UniProt A0RJV9, EC 4.6.1.17
  (8S)-3',8-cyclo-7,8-dihydroguanosine 5'-triphosphate = cyclic pyranopterin phosphate + diphosphate [RHEA:49580]
  Evidence for the pathway: by sequence model

Pathway: molybdopterin biosynthesis (cofactor biosynthesis) in Bacillus thuringiensis (strain Al Hakam).
